OR1A1 (Homo sapiens): relations recorded in Comparative Toxicogenomics Database
Pathway Commons computed the links between genes from records about chemicals. Many just mean that two genes share a chemical or a treatment in the cited papers.

OR1A1 changes the state of GCG [PMID 29070885].
OR1A1 is affected by benzo[a]pyrene [PMID 27901495]; citronellal; citronellol; ivermectin [PMID 32959892].